A KEGG ortholog group

This ortholog is DeoR family transcriptional regulator, lactose phosphotransferase system repressor.
KEGG ortholog K02530
Symbol: lacR
